A biochemical reaction

## Equation
1-(3,4-Dihydroxyphenyl)-1-decene-3,5-dione + S-Adenosyl-L-methionine <=> 1-Dehydro-[6]-gingerdione + S-Adenosyl-L-homocysteine

## Compounds
S-Adenosyl-L-methionine (C00019, C15H22N6O5S)
S-Adenosyl-L-homocysteine (C00021, C14H20N6O5S)
1-(3,4-Dihydroxyphenyl)-1-decene-3,5-dione (C17745, C16H20O4)
1-Dehydro-[6]-gingerdione (C17746, C17H22O4)

## Substrate-product pairs
S-Adenosyl-L-methionine / S-Adenosyl-L-homocysteine (RC00003)
1-(3,4-Dihydroxyphenyl)-1-decene-3,5-dione / 1-Dehydro-[6]-gingerdione (RC00392)

## Pathways
Stilbenoid, diarylheptanoid and gingerol biosynthesis (map00945)
Biosynthesis of secondary metabolites (map01110)

The reaction described above: S-adenosyl-L-methionine:1-(3,4-dihydroxyphenyl)-1-decene-3,5-dione O-methyltransferase
KEGG reaction R08803

## Enzymes
(EC 2.1.1.-)

## Comment
O-methyltransferase (OMT)
